Salvia miltiorrhiza polysaccharides alleviates florfenicol-induced liver metabolic disorder in chicks by regulating drug and amino acid metabolic signaling pathways
Salvia miltiorrhiza polysaccharides alleviates florfenicol-induced liver metabolic disorder in chicks by regulating drug and amino acid metabolic signaling pathways. Wei Liu, et al. Poult Sci. 2022 Sep;101(9):101989. PMC9289867, F4

The significant differentially expressed genes and proteins in the drug metabolism-cytochrome P450 signaling pathway and the glycine, serine and threonine signaling pathway in chick livers between 3 groups. (A) The significant differentially expressed genes and proteins in the drug metabolism-cytochrome P450 signaling pathway. (B) The significant differentially expressed genes and proteins in the glycine, serine and threonine metabolism signaling pathway.

Automatic matches of the figure's words to Homo sapiens gene names (unchecked): ADO, AN, ANC
